Organism: Escherichia coli K-12 MG1655
General function: translation

Gene Ontology:
Function: cytosolic large ribosomal subunit; structural constituent of ribosome; translation; tRNA binding

Protein: 50S ribosomal protein L33 (rpmG, b3636, UniProt P0A7N9)